Pathway figure: The multiple roles of protein ubiquitylation
Paper: Multitasking with ubiquitin through multivalent interactions. Fen Liu, et al. Trends Biochem Sci. ;35(6):352-360. PMC3917509, F1
Possible Homo sapiens genes, matched automatically to the figure's text: PCNA, POLN, TRAF6, H2AX

Caption: The multiple roles of protein ubiquitylation. (a) In the nucleus, ubiquitylation signals for proteasome-independent regulation of DNA repair. Histones and PCNA are examples of nuclear targets of ubiquitylation. (b) Ubiquitylation functions in kinase activation by acting as a scaffold to bring kinases and their substrates together to enable the activation of kinase cascades, as exemplified by the activation of IKK by TAK1. The E3 TRAF6 (TNF receptor-associated factor 6) ubiquitylates several proteins including NEMO and itself upon ligand stimulation. TAK1 and IKK complexes interact with each other upon binding these ubiquitin chains with their ubiquitin-binding subunits (TAB2 and NEMO, respectively). IKK is thus activated by TAK1 and competent to phosphorylate IκB, which leads to its ubiquitylation and proteasomal degradation (i). Iκ-B degradation releases NF-κB into nucleus, thereby activating gene transcription. (c) Proteasome-mediated degradation (i) regulates many cellular processes through targeted degradation of key regulatory proteins. (d) Ubiquitylation signals for protein quality control to degrade misfolded proteins. Protein quality control of ER proteins occurs through the ER-associated protein degradation (ERAD) pathway by proteasomal degradation (i), whereas some large protein aggregates are eliminated through the autophagy (Av, autophagic vesicles)-lysosome route (ii). Polyubiquitylation acts as a signal for autophagy targeting. (e) Ubiquitylation signals for vesicular trafficking between membrane compartments. (iii) Ligand-bound plasma membrane proteins internalized into early endosomes (EE). (iv) Proteins sorting into multivascular bodies (MVB). (v) Newly synthesized membrane proteins sorting from the trans-Golgi network (TGN) to the MVB. (f) Ubiquitin signaling regulates gene transcription.
